Reaction: H2O + 2-Acyl-sn-glycero-3-phosphocholine <-> Fatty acid + sn-Glycero-3-phosphocholine (SABIO-RK)